Pathway: L-methionine biosynthesis via salvage pathway
Organism: Dehalococcoides mccartyi (strain CBDB1)

Class: Amino-acid biosynthesis

Sub-pathway: L-methionine from S-methyl-5-thio-alpha-D-ribose 1-phosphate
Step 1 of 6: Methylthioribose-1-phosphate isomerase, gene mtnA (cbdbA484), UniProt Q3ZZT1, EC 5.3.1.23
  5-(methylsulfanyl)-alpha-D-ribose 1-phosphate = 5-(methylsulfanyl)-D-ribulose 1-phosphate [RHEA:19989]
  Evidence for the pathway: by sequence model
